Role of long-chain acyl-ACP in the biochemical and genetic regulation of FAS-II
Acyl-Acyl Carrier Protein Regulates Transcription of Fatty Acid Biosynthetic Genes via the FabT Repressor in Streptococcus pneumoniae. Agoston Jerga, et al. J Biol Chem. 2009 Jun 5;284(23):15364-15368. PMC2708833, FIGURE 4

Role of long-chain acyl-ACP in the biochemical and genetic regulation of FAS-II. Membrane phospholipid fatty acids are produced by FAS-II, which is conceptually divided into initiation and elongation components. The initiation enzymes, β-ketoacyl-ACP synthase III (FabH), which catalyzes the first step in the pathway, and acetyl-CoA carboxylase (AccABCD), which supplies malonyl-CoA for each condensation step, control the number of fatty acids produced and the rate of elongation. The elongation cycles of fatty acid biosynthesis process the nascent fatty acid chain into the end products of the pathway, which in S. pneumoniae consist primarily of 16:0 and 18:1Δ11 acyl-ACP. These acyl-ACPs are used by the PlsXYC acyltransferase system () to generate phosphatidic acid, which is the common intermediate used in the formation of membrane phospholipids. Long-chain acyl-ACPs biochemically regulate FAS-II by their feedback inhibition of FabH () and acetyl-CoA carboxylase (). This study extends the role of acyl-ACP to the transcriptional regulation of FAS-II via their binding to FabT, which represses the expression of the FAS-II genes by binding of the FabT-acyl-ACP complex to the two promoters (P1 and P2) that control expression of the FAS-II gene cluster ().

Possible Homo sapiens genes, matched automatically to the figure's text: ACACB, MCAT, ACACA, FAS, GPR3
